Relations of Homo sapiens SCARNA18 in Comparative Toxicogenomics Database, through Pathway Commons

SCARNA18 is affected by rotenone [PMID 29955902]; temozolomide [PMID 31758290].